Sphingolipid metabolism in Danio rerio (Zebrafish) (Brachydanio rerio)

Class: Sphingolipid metabolism

Member: Beta-1,4-galactosyltransferase 5, gene b4galt5, UniProt Q3YL68, EC 2.4.1.-, 2.4.1.274
  a beta-D-glucosyl-(1<->1')-N-acylsphing-4-enine + UDP-alpha-D-galactose => a beta-D-Gal-(1->4)-beta-D-Glc-(1<->1)-Cer(d18:1(4E)) + UDP + H(+) [RHEA:31495]
  Cofactors: Mn(2+)
  Location: Golgi apparatus, Golgi stack membrane; Single-pass type II membrane protein. Golgi apparatus
